A compound

## Properties
* Formula: C9H16N3O2S
* Exact mass: 230.0963
* Mol weight: 230.31

## Reactions
* this compound <=> Thiourocanic acid + Trimethylamine (R04877)
* this compound <=> Hercynine (R04878)
* S-(Hercyn-2-yl)-L-cysteine S-oxide + Reduced acceptor <=> this compound + Pyruvate + Ammonia + Acceptor (R11023, EC 4.4.1.36)
* 2-(Hydroxysulfanyl)hercynine + Reduced acceptor <=> this compound + Acceptor + H2O (R11865, EC 4.4.1.36)

## Pathways
* Histidine metabolism (map00340)
* Metabolic pathways (map01100)
* Biosynthesis of secondary metabolites (map01110)

## Modules
* Ergothioneine biosynthesis, fungi, histidine => this compound (M01061)
* Ergothioneine biosynthesis, bacteria, histidine => this compound (M01062)
* Ergothioneine anaerobic biosynthesis, histidine => this compound (M01063)

This compound is Ergothioneine.
KEGG compound C05570

## Cross-references
* CAS: 497-30-3
* PubChem: 7896
* ChEBI: 4828 82707
* PDB-CCD: LW8[PDBj]
* J-GLOBAL: J96.989C
